MNXR193810: reaction in the MetaNetX namespace

Reaction: dTDP-beta-D-fucofuranose + beta-6DManHep-(1->3)-beta-D-Fucf-(1->3)-beta-6DManHep-(1->3)-alpha-D-GlcNAc-PP-undecaprenol = beta-D-Fucf-(1->3)-beta-6DManHep-(1->3)-beta-D-Fucf-(1->3)-beta-6DManHep-(1->3)-alpha-D-GlcNAc-PP-undecaprenol + dTDP + H(+)
Mass and charge balanced.
Compounds:
- dTDP-beta-D-fucofuranose (MNXM1100508; metacycM:CPD-15407), C16H24N2O15P2, charge -2, SMILES CC1=CN([C@H]2C[C@H](O)[C@@H](COP(=O)([O-])OP(=O)([O-])O[C@@H]3O[C@@H](C(C)O)[C@H](O)[C@H]3O)O2)C(=O)NC1=O
- beta-6DManHep-(1->3)-beta-D-Fucf-(1->3)-beta-6DManHep-(1->3)-alpha-D-GlcNAc-PP-undecaprenol (MNXM1132850; metacycM:CPD-24306), C83H137NO26P2, charge -2, SMILES CC(=O)N[C@H]1[C@@H](OP(=O)([O-])OP(=O)([O-])OC/C=C(/C)CC/C=C(/C)CC/C=C(/C)CC/C=C(/C)CC/C=C(/C)CC/C=C(/C)CC/C=C(/C)CC/C=C(/C)CC/C=C(\C)CC/C=C(\C)CCC=C(C)C)O[C@H](CO)[C@@H](O)[C@@H]1O[C@@H]1O[C@H](CCO)[C@@H](O)[C@H](O[C@@H]2O[C@@H](C(C)O)[C@H](O[C@@H]3O[C@H](CCO)[C@@H](O)[C@H](O)[C@@H]3O)[C@H]2O)[C@@H]1O
- beta-D-Fucf-(1->3)-beta-6DManHep-(1->3)-beta-D-Fucf-(1->3)-beta-6DManHep-(1->3)-alpha-D-GlcNAc-PP-undecaprenol (MNXM1132851; metacycM:CPD-24307), C89H147NO30P2, charge -2, SMILES CC(=O)N[C@H]1[C@@H](OP(=O)([O-])OP(=O)([O-])OC/C=C(/C)CC/C=C(/C)CC/C=C(/C)CC/C=C(/C)CC/C=C(/C)CC/C=C(/C)CC/C=C(/C)CC/C=C(/C)CC/C=C(\C)CC/C=C(\C)CCC=C(C)C)O[C@H](CO)[C@@H](O)[C@@H]1O[C@@H]1O[C@H](CCO)[C@@H](O)[C@H](O[C@@H]2O[C@@H](C(C)O)[C@H](O[C@@H]3O[C@H](CCO)[C@@H](O)[C@H](O[C@@H]4O[C@@H](C(C)O)[C@H](O)[C@H]4O)[C@@H]3O)[C@H]2O)[C@@H]1O
- dTDP (MNXM152; chebi:58369), C10H13N2O11P2, charge -3, SMILES CC1=CN([C@H]2C[C@H](O)[C@@H](COP(=O)([O-])OP(=O)([O-])[O-])O2)C(=O)NC1=O
- H(+) (MNXM1; mnx:PROTON), H, charge 1, SMILES [H+]
EC numbers: 2.4.1

The same reaction in each source database:
- MetaCyc RXN-22308: dTDP-beta-D-fucofuranose + beta-6DManHep-(1->3)-beta-D-Fucf-(1->3)-beta-6DManHep-(1->3)-alpha-D-GlcNAc-PP-undecaprenol => beta-D-Fucf-(1->3)-beta-6DManHep-(1->3)-beta-D-Fucf-(1->3)-beta-6DManHep-(1->3)-alpha-D-GlcNAc-PP-undecaprenol + dTDP + H+
